Coexpression of genes within three core metabolic pathways
Articulation of three core metabolic processes in Arabidopsis: Fatty acid biosynthesis, leucine catabolism and starch metabolism. Wieslawa I Mentzen, et al. BMC Plant Biol. 2008;8:76-76. PMC2483283, F2

Coexpression of genes within three core metabolic pathways. The entities with correlations above the threshold are connected with an edge; networks at three thresholds of Pearson correlation are compared: A, 0.5; B, 0.6; and C, 0.7. With increasing correlation threshold, the within-pathway links emerge from noisy inter-pathway connections. Node colors represent the metabolic function assigned to each gene (blue: fatty acid synthesis, green: starch metabolism, red: leucine catabolism, yellow: transport or cofactor synthesis, white: acetyl-CoA generation) [see Additional file for gene names]. The networks layouts were produced by GraphExplore software. The most densely crowded nodes indicate genes with the highest co-expression. Within each of these three co-expression networks the number of links between genes from the same metabolic pathway is significantly larger than in randomly generated networks with similar link structure. Isolated nodes not shown.

Automatic matches of the figure's words to Homo sapiens gene names (unchecked): AGL, BCAT1, SS3, AR, IVD, ACP4, ACP5, ACP1
Automatic matches of the figure's words to Mus musculus gene names (unchecked): Agl, Bcat1, Ar, Ivd, Acp4, ac, Acp5, Acp1, ba
